microRNA: hsa-miR-548ao-5p
Species: Homo sapiens
Database: miRTarBase
Content: experimentally tested microRNA to target interactions; genes are those of the organism named

Weak evidence from HITS-CLIP, PMID 19536157 (1):
ENTHD1

Weak evidence from HITS-CLIP, PMID 23313552 (4):
- CENPQ (centromere protein Q)
- OLA1 (Obg like ATPase 1)
- SKIL (SKI like proto-oncogene)
- TMEM70 (transmembrane protein 70)

Weak evidence from HITS-CLIP, PMID 23824327 (10):
HS3ST3B1, JAZF1, MTX3, NDUFS1, NFATC2IP, PDE3A, REEP3, RNF24, SRPX2, TAOK3

Weak evidence from HITS-CLIP, PMID 27418678 (2):
- LDHA (lactate dehydrogenase A)
- PPM1N (protein phosphatase, Mg2+/Mn2+ dependent 1N (putative))

Weak evidence from PAR-CLIP, PMID 20371350 (13):
SPRTN, HNRNPA0, BBX, ARPP19, TOB2, LRRC8B, DDX21, MTF2, MYL12B, IER5, HIPK1, SF1, PM20D2

Weak evidence from PAR-CLIP, PMID 21572407 (13):
BAG4 CD2AP CSDE1 CSRNP3 EPHA4 GATA6 ISG20L2 MFAP3 MIER3 PAG1 PPP6R3 SGO1 TNPO1

Weak evidence from PAR-CLIP, PMID 22012620 (7):
ZBTB37, ARL13B, HECW1, DBN1, DNAJC21, NHSL2, ZNF264

Weak evidence from PAR-CLIP, PMID 22100165 (12):
CREBZF, HHIP, MFSD8, OR2D2, RIMOC1, SERAC1, TRIQK, WSB1, ZBED3, ZFAND4, ZNF451, ZNF99

Weak evidence from PAR-CLIP, PMID 22291592 (3):
- MTR (5-methyltetrahydrofolate-homocysteine methyltransferase)
- AKR1B10 (aldo-keto reductase family 1 member B10)
- XBP1P1 (X-box binding protein 1 pseudogene 1)

Weak evidence from PAR-CLIP, PMID 23446348 (6):
HMGN1 HNRNPF PPWD1 STMN1 USP46 ZNF850

Weak evidence from PAR-CLIP, PMID 23592263 (10):
- CCNT1 (cyclin T1)
- COASY (Coenzyme A synthase)
- GLO1 (glyoxalase I)
- HLA-B (major histocompatibility complex, class I, B)
- LRRC58 (leucine rich repeat containing 58)
- MANBAL (mannosidase beta like)
- PIK3C2B (phosphatidylinositol-4-phosphate 3-kinase catalytic subunit type 2 beta)
- RAB14 (RAB14, member RAS oncogene family)
- RETREG3 (reticulophagy regulator family member 3)
- SPRED1 (sprouty related EVH1 domain containing 1)

Weak evidence from PAR-CLIP, PMID 24398324 (2):
MED13 ZNF622

Weak evidence from PAR-CLIP, PMID 26701625 (3):
- IER2 (immediate early response 2)
- CRCP (CGRP receptor component)
- SART3 (spliceosome associated factor 3, U4/U6 recycling protein)

Weak evidence from PAR-CLIP, PMID 27292025 (2):
FOXK2, AMD1
